Microbial metabolism in diverse environments in Xanthomonas oryzae
Subsystem of Konduru2020 - Genome-scale metabolic reconstruction and in silico analysis of rice leaf blight pathogen, Xanthomonas oryzae (BioModels MODEL1912100001), a genome-scale metabolic model of Xanthomonas oryzae. It holds 3 reactions and 5 genes.

- Hydrogen peroxide + Methanol -> Formaldehyde + 2 H2O in the cytosol or cell or cytosol. Peroxidase (multiple substrates) (EC 1.11.1.6), encoded by XOO0417 or XOO0447 or XOO3423.
- S-(Hydroxymethyl)glutathione + NAD+ <-> S-Formylglutathione + H+ + NADH in the cytosol or cell or cytosol. GLUTHD_S (EC 1.1.1.284), encoded by XOO3867.
- S-Formylglutathione + H2O <-> Formate + Reduced glutathione + H+ in the cytosol or cell or cytosol. FGLUTH_S (EC 3.1.2.12), encoded by XOO3866.